Relations of Homo sapiens ZBTB14 in Comparative Toxicogenomics Database, through Pathway Commons

ZBTB14 is affected by (-)-demecolcine [PMID 23649840]; 2,2',5,5'-tetrachlorobiphenyl [PMID 36804509]; FR900359 [PMID 37730182]; N(alpha)-methyl-L-tryptophan [PMID 31054353]; Vincristine [PMID 23649840]; aflatoxin B1 [PMID 27153756]; aristolochic acid A [PMID 33212167]; benzo[a]pyrene [PMID 27901495]; cobalt dichloride [PMID 19320972]; cyclosporin A [PMID 25562108]; formaldehyde [PMID 20655997]; hydrogen peroxide [PMID 18951874]; irinotecan [PMID 18927307]; iron dichloride [PMID 35984750]; quercetin [PMID 15309432, 21632981]; trichostatin A [PMID 28542535]; urethane [PMID 28818685]; valproic acid [PMID 17292431, 23179753, 25979313, 27188386, 29154799].